Pathway figure: Metabolic pathways and the effect of NTBC
Paper: Severe neurological crisis in adult patients with Tyrosinemia type 1. Charlotte Dawson, et al. Ann Clin Transl Neurol. 2020 Sep;7(9):1732-1737. PMC7480904, F1
Automatic matches of the figure's words to Homo sapiens gene names (unchecked): FAH

Caption: Metabolic pathways and the effect of NTBC. Deficiency of fumarylacetacetate hydrolase enzyme leads to accumulation of the metabolites upstream. An alternative pathway then leads to accumulation of succinylacetone. Succinylacetone inhibits the second step of heme biosynthesis leading to accumulation of aminolevulinic acid and hence a clinical picture resembling that of acute intermittent porphyria. NTBC prevents the accumulation of the toxic metabolites.
